EC 2.7.11.19: phosphorylase kinase (BRENDA) (part 3 of 6)

King, M.M.; Carslon, G.M. Synergistic effect of Ca2+ and Mg2+ in promoting an activity of phosphorylase kinase that is insensitive to ethylene glycol bis(beta-aminoethyl ether)-N,N-tetraacetic acid (1981), Arch. Biochem. Biophys., 209, 517-523.
Organisms: Oryctolagus cuniculus
Substrates and products: ATP + nonactivated phosphorylase kinase -> ADP + activated phosphorylase kinase (i.e. autophosphorylation and autoactivation); ATP + phosphorylase b -> ADP + phosphorylase a (i.e. EC 2.4.1.1 or glycogen phosphorylase); ATP + phosphorylase b -> ADP + phosphorylase a (cosubstrate: Mg-ATP complex); ATP + troponin I -> ADP + phosphotroponin I
Metals and ions: Ca2+ (synergism with Mg2+); Mg2+ (requirement); Mg2+ (synergism with Ca2+); Mg2+ (major role of Mg2+: cosubstrate in Mg2+-ATP complex); phosphate (requirement, phosphate containing enzyme)
Inhibitors (-): EDTA (Ca2+ and Mg2+ partially protect); EGTA (Ca2+ and Mg2+ partially protect)
Source tissue: skeletal muscle

King, M.M.; Carslon, G.M. Synergistic activation by Ca2+ and Mg2+ as the primary cause for hysteresis in the phosphorylase kinase reactions (1981), J. Biol. Chem., 256, 11058-11064.
Organisms: Oryctolagus cuniculus
Substrates and products: ATP + phosphorylase b -> ADP + phosphorylase a (cosubstrate: Mg-ATP complex)
Metals and ions: Ca2+ (synergism with Mg2+); Mg2+ (requirement); Mg2+ (synergism with Ca2+); Mg2+ (major role of Mg2+: cosubstrate in Mg2+-ATP complex); Mg2+ (required for activity phosphorylation by (cAMP-dependent protein kinase)); phosphate (requirement, phosphate containing enzyme)
Inhibitors (-): EGTA
Source tissue: skeletal muscle

Chan, K.F.J.; Graves, D.J. Rabbit skeletal muscle phosphorylase kinase. Catalytic and regulatory properties of the active alpha gamma delta and gamma delta complexes (1982), J. Biol. Chem., 257, 5948-5955.
Organisms: Oryctolagus cuniculus
Reaction and mechanism: 2 ATP + phosphorylase b = 2 ADP + phosphorylase a (mechanism)
Substrates and products: ATP + alphagammadelta subunit complex -> ADP + activated alphagammadelta subunit complex (autophosphorylation, by incorporation of phosphate into alpha subunit); ATP + phosphorylase b -> ADP + phosphorylase a (cosubstrate: Mg-ATP complex)
Metals and ions: Mg2+ (requirement); Mg2+ (10 mM); Mg2+ (major role of Mg2+: cosubstrate in Mg2+-ATP complex); Mn2+ (requirement); Mn2+ (can substitute for Mg2+); Mn2+ (free Mn2+ inhibits); Mn2+ (at equimolar concentration of metal ion and ATP Mn2+ more effective than Mg2+); Mn2+ (optimal at ATP:Mg ratio of 1:1); phosphate (alphagammadelta complex undergoes autophosphorylation: up to 4.2 mol phosphate/mol complex incorporated into alpha subunit); phosphate (requirement, phosphate containing enzyme); phosphate (gammadelta subunit complex cannot phosphorylate itself but phosphorylates and activates native enzyme, even in the presence of EGTA or protein kinase inhibitor)
Activators (+): 1,2-dimethoxyethane (activation, 10% v/v, stimulates phosphorylase kinase and alphagammadelta (not gammadelta) subunit complex); Catalytic subunit of cAMP-dependent protein kinase (activation of nonactivated enzyme); Catalytic subunit of cAMP-dependent protein kinase (or alphagammadelta subunit complex); glycogen (activation); glycogen (stimulates phosphorylase kinase and alphagammadelta (not gammadelta) subunit complex); heparin (activation); heparin (stimulates only holoenzyme, not subunit complexes)
Inhibitors (-): 1,2-dimethoxyethane (above 10% v/v, stimulates below); ADP (gammadelta subunit complex); EGTA (alphagammadelta and gammadelta subunit complexes less sensitive than holoenzyme; Ca2+ restores; effect on kinetic parameters); glucose 6-phosphate (not (gammadelta subunit complex)); GTP (gammadelta subunit complex); Histone VIIS (gammadelta subunit complex); ITP (not (gammadelta subunit complex)); Mn2+ (free Mn2+); no inhibition by CTP, caffeine, cAMP, cGMP, IMP, glucose 6-phosphate (gammadelta subunit complex); no inhibition by glucose 1-phosphate (gammadelta subunit complex); UTP (weak, gammadelta subunit complex)
KM: kinetic properties of subunit complexes at pH 6.8 and 8.5; 0.08 mM for MgATP2- (phosphorylase b, activated enzyme); 0.094 mM for phosphorylase b (pH 8.2, gammadelta subunit complex); 0.11 mM for phosphorylase b (pH 8.2, alphagammadelta subunit complex); 0.22 mM for ATP (pH 8.2, nonactivated enzyme); 0.25 mM for phosphorylase b (pH 8.2, nonactivated enzyme); 0.5 mM for ATP (pH 8.2, alphagammadelta subunit complex); 0.95 mM for ATP (pH 8.2, gammadelta subunit complex)
kcat: 91.4 s-1 for phosphorylase b (nonactivated enzyme); 99 s-1 for phosphorylase b (alphagammadelta subunit complex); 104 s-1 for phosphorylase b (gammadelta subunit complex)
Source tissue: skeletal muscle

Chan, K.F.J.; Graves, D.J. Rabbit skeletal muscle phosphorylase kinase. Interactions between subunits and influence of calmodulin on different complexes (1982), J. Biol. Chem., 257, 5956-5961.
Organisms: Oryctolagus cuniculus
Substrates and products: ATP + phosphorylase b -> ADP + phosphorylase a (cosubstrate: Mg-ATP complex); ATP + synthetic pentadecapeptide -> ? (from amino-terminal of glycogen synthase, i.e. Pro-Leu-Ser-Arg-Thr-Leu-Ser-Val-Ser-Ser-Leu-Pro-Gly-Leu-Glu); ATP + synthetic tetradecapeptide -> ? (i.e. Ser-Asp-Gln-Glu-Lys-Arg-Lys-Gln-Ile-Ser-Val-Arg-Gly-Leu)
Cofactors: Calmodulin (requirement); Calmodulin (calmodulin containing enzyme i.e. tightly bound delta subunit); Calmodulin (activation of nonactivated enzyme and alphagammadelta subunit complex); Calmodulin (interacts with alpha subunit)
Metals and ions: Mg2+ (requirement); Mg2+ (major role of Mg2+: cosubstrate in Mg2+-ATP complex); phosphate (requirement, phosphate containing enzyme)
Activators (+): the nonactivated enzyme is activated either by limited proteolysis; Trypsin (proteolytic activation of nonactivated enzyme)
Inhibitors (-): EGTA (together with trifluoperazime additive effect); Trifluoperazine (nonspecific inactivation, at high concentrations, together with EGTA additive effect)
KM: effect of isolated delta subunit on kinetic parameters of nonactivated holoenzyme and alphagammadelta complex
Source tissue: skeletal muscle
Subunits: molecular interaction and subunit structure
Thermal stability: 37 °C (50% loss of nonactivated enzyme activity within 15 min, 50% loss of alphagammadelta subunit complex activity within 7 min, 90% loss of gammadelta subunit complex activity within 5 min)
Stability: Delta-Subunit remains tightly bound to alphagammadelta subunit complex even in the presence of 8 M urea
Purification: by affinity chromatography on calmodulin-Sepharose 4B; catalytically active alphagammadelta complexes; catalytically active gammadelta complexes

Chrisman, T.D.; Jordan, J.E.; Exton, J.H. Purification of rat liver phosphorylase kinase (1982), J. Biol. Chem., 257, 10798-10804.
Organisms: Rattus norvegicus
Substrates and products: ATP + casein -> ? (very poor substrate); ATP + glycogen synthase -> ADP + phosphoglycogen synthase (at high concentration, from rabbit skeletal muscle); ATP + phosphorylase b -> ADP + phosphorylase a (best substrate); ATP + phosphorylase b -> ADP + phosphorylase a (liver (rat)); ATP + phosphorylase b -> ADP + phosphorylase a (cosubstrate: Mg-ATP complex); ATP + phosphorylase b -> ADP + phosphorylase a (liver); ATP + phosphorylase b -> ADP + phosphorylase a (rabbit skeletal muscle); histone II-A is no substrate; phosvitin is no substrate; no substrate is histone V-S
Metals and ions: Ca2+ (activation, 0.0001-0.001 mM, inhibits above 0.001 mM); Mg2+ (requirement); Mg2+ (major role of Mg2+: cosubstrate in Mg2+-ATP complex); Mg2+ (required for activity phosphorylation by (cAMP-dependent protein kinase)); Mg2+ (required for activity and activation (by autophosphorylation)); phosphate (requirement, phosphate containing enzyme)
Activators (+): Catalytic subunit of cAMP-dependent protein kinase (activation of nonactivated enzyme)
Inhibitors (-): EGTA (partial)
Specific activity: 0.426 µmol/min/mg
Source tissue: liver
Molecular weight: 1300000 Da (rat, gel filtration)
pH optimum: influence of activation by protein kinase on pH-activity profile; 7 (nonactivated enzyme)
pH range: 6.2-7.6 (about half-maximal activity at pH 6.2 and 7.6, nonactivated enzyme)
Temperature optimum: 30 °C (assay at)
Storage: -70°C, in 20 mM triethanolamine-HCl, pH 7.5, 20% v/v glycerol, 1 mM DTT, 0.02% NaN3, stable
Purification: to near homogeneity from glycogen-rich pellet, from 1000 rats

Kilimann, M.W.; Heilmeyer, L.M.G. Multiple activities on phosphorylase kinase. 1. Characterization of three partial activities by their response to calcium ion, magnesium ion, pH, and ammonium chloride and effect of activation by phosphorylation and proteolysis (1982), Biochemistry, 21, 1727-1734.
Organisms: Oryctolagus cuniculus
Substrates and products: ATP + phosphorylase b -> ADP + phosphorylase a (cosubstrate: Mg-ATP complex)
Metals and ions: Ca2+ (Ca2+-independent activity: A0); Mg2+ (requirement); Mg2+ (major role of Mg2+: cosubstrate in Mg2+-ATP complex); three separate activities can be characterized by their response to Ca2+, Mg2+, NH4Cl and pH: A0, A1 and A2; phosphate (requirement, phosphate containing enzyme)
Activators (+): Catalytic subunit of cAMP-dependent protein kinase (and beta); Catalytic subunit of cAMP-dependent protein kinase (alpha); Catalytic subunit of cAMP-dependent protein kinase (activation by enhancing vmax selectively for A2 activity); phosphorylation by protein kinases; the nonactivated enzyme is activated either by limited proteolysis; three separate activities can be characterized by their response to Ca2+, Mg2+, NH4Cl and pH: A0, A1 and A2; Trypsin (proteolytic activation of nonactivated enzyme); Trypsin (vmax enhancement of all three activities of the kinase: A0, A1 and A2)
Inhibitors (-): Ca2+ (inhibition in millimolar, activation in micromolar range); NH4Cl (inhibits A1 and A2 activities by lowering of vmax, not A0)
KM: kinetic properties of covalently modified and nonmodified phosphorylase kinase
pH optimum: pH-dependence of partial activities A1 and A2
Temperature optimum: 30 °C (assay at)

Kilimann, M.W.; Heilmeyer, L.M.G. Multiple activities on phosphorylase kinase. 2. Different specificities toward the protein substrates phosphorylase b, troponin, and phosphorylase kinase (1982), Biochemistry, 21, 1735-1739.
Organisms: Oryctolagus cuniculus
Substrates and products: ATP + nonactivated phosphorylase kinase -> ADP + activated phosphorylase kinase (i.e. autophosphorylation and autoactivation); ATP + phosphorylase b -> ADP + phosphorylase a (cosubstrate: Mg-ATP complex); ATP + troponin I -> ADP + phosphotroponin I
Metals and ions: Ca2+ (Ca2+-independent activity: A0); Ca2+ (stimulates autophosphorylation in micromolar range at pH 6.8, inhibits at millimolar range); Ca2+ (required for activity and activation); Mg2+ (requirement); Mg2+ (major role of Mg2+: cosubstrate in Mg2+-ATP complex); three separate activities can be characterized by their response to Ca2+, Mg2+, NH4Cl and pH: A0, A1 and A2; phosphate (requirement, phosphate containing enzyme)
Activators (+): Catalytic subunit of cAMP-dependent protein kinase (activation of nonactivated enzyme); autophosphorylation; the nonactivated enzyme is activated either by limited proteolysis; three separate activities can be characterized by their response to Ca2+, Mg2+, NH4Cl and pH: A0, A1 and A2
Inhibitors (-): NH4Cl
Temperature optimum: 30 °C (assay at)

Chan, K.F.J.; Graves, D.J. Isolation and physicochemical properties of active complexes of rabbit muscle phosphorylase kinase (1982), J. Biol. Chem., 257, 5939-5947.
Organisms: Oryctolagus cuniculus
Substrates and products: ATP + phosphorylase b -> ADP + phosphorylase a (cosubstrate: Mg-ATP complex)
Metals and ions: Mg2+ (requirement); Mg2+ (major role of Mg2+: cosubstrate in Mg2+-ATP complex); phosphate (requirement, phosphate containing enzyme)
Inhibitors (-): EGTA (influence on helical structure)
Source tissue: skeletal muscle
Subunits: delta subunits; amino acid composition of alpha; gamma
Molecular weight: 243000 Da (alpha/gamma/delta complex, gel filtration)
pH optimum: pH-activity profiles of alphagammadelta and gammadelta subunit complexes
Temperature optimum: 30 °C (assay at)
Purification: catalytically active alphagammadelta complexes

Pohlig, G.; Wingender-Drissen, R.; Becker, J.U. Characterization of phosphorylase kinase activities in yeast (1983), Biochem. Biophys. Res. Commun., 114, 331-338.
Organisms: Saccharomyces cerevisiae
Protein: commercial baker's yeast
Substrates and products: ATP + glycogen synthase -> ADP + phosphoglycogen synthase (at high concentration, from yeast); ATP + phosphorylase b -> ADP + phosphorylase a (yeast); ATP + phosphorylase b -> ADP + phosphorylase a (cosubstrate: Mg-ATP complex); ATP + phosphorylase b -> ADP + phosphorylase a (rabbit skeletal muscle); GTP + phosphorylase b -> GDP + phosphorylase a (cosubstrate: Mg-UTP complex); UTP + phosphorylase b -> UDP + phosphorylase a (cosubstrate: Mg-UTP complex)
Metals and ions: Mg2+ (requirement); Mg2+ (major role of Mg2+: cosubstrate in Mg2+-ATP complex); phosphate (requirement, phosphate containing enzyme)
Inhibitors (-): Mg2+ (not); no inhibition by cAMP-binding protein
KM: 0.018 mM for ATP; 0.6 mM for GTP; 1.4 mM for UTP
Localisation: cytosol; soluble
Molecular weight: 29000 Da (gel filtration)
pH optimum: 8
pH range: 7.2-9 (70% of maximal activity at pH 7.2 and and 9)
Temperature optimum: 30 °C (assay at)
Stability: 5%, w/v, glycerol stabilizes
Purification: partial

Picton, C.; Shenolikar, S.; Grand, R.; Cohen, P. Calmodulin as an integral subunit of phosphorylase kinase from rabbit skeletal muscle (1983), Methods Enzymol., 102, 219-227.
Organisms: Oryctolagus cuniculus
Natural substrates and products: ATP + glycogen phosphorylase -> ? (conversion to an AMP-independent form, key enzyme of neural and hormonal control of glycogen metabolism); ATP + glycogen synthase -> ? (key enzyme of neural and hormonal control of glycogen metabolism); ATP + glycogen synthase -> ? (conversion to a glucose 6-phosphate dependent form); ATP + phosphorylase b -> ? (i.e. EC 2.4.1.1 or glycogen phosphorylase); ATP + phosphorylase b -> ? (key enzyme of neural and hormonal control of glycogen metabolism)
Substrates and products: ATP + glycogen synthase -> ADP + phosphoglycogen synthase (phosphorylatable residue: Ser-7); ATP + phosphorylase b -> ADP + phosphorylase a (i.e. EC 2.4.1.1 or glycogen phosphorylase); ATP + phosphorylase b -> ADP + phosphorylase a (cosubstrate: Mg-ATP complex); ATP + phosphorylase b -> ADP + phosphorylase a (phosphorylation site located 14 residues from amino terminal)
Cofactors: Calmodulin (requirement); Calmodulin (calmodulin containing enzyme i.e. tightly bound delta subunit); Calmodulin (calmodulin containing enzyme in the absence of Ca2+); Calmodulin (tightly bound molecule interacts with additional calmodulin in the presence of Ca2+)
Metals and ions: Ca2+; Mg2+ (requirement); Mg2+ (major role of Mg2+: cosubstrate in Mg2+-ATP complex); phosphate (requirement, phosphate containing enzyme)
Activators (+): Troponin (i.e. complex of troponin C, I and T, activation, as effective as troponin C, forms complex with beta subunit); troponin C (activation); troponin C (can replace extrinsic calmodulin)
Inhibitors (-): Calcineurin (i.e. calmodulin-binding protein, blocks activation by calmodulin); Trifluoperazine (prevents activation by troponin C)
Source tissue: skeletal muscle
Subunits: hexadecamer (4 * 145000 + 4 * 130000 + 4 * 45000 + 4 * 17000, (alphabetagammadelta)4, rabbit, SDS-PAGE)
Molecular weight: 17000 Da (4 * 145000 + 4 * 130000 + 4 * 45000 + 4 * 17000, (alphabetagammadelta)4, rabbit, SDS-PAGE); 45000 Da (4 * 145000 + 4 * 130000 + 4 * 45000 + 4 * 17000, (alphabetagammadelta)4, rabbit, SDS-PAGE); 130000 Da (4 * 145000 + 4 * 130000 + 4 * 45000 + 4 * 17000, (alphabetagammadelta)4, rabbit, SDS-PAGE); 145000 Da (4 * 145000 + 4 * 130000 + 4 * 45000 + 4 * 17000, (alphabetagammadelta)4, rabbit, SDS-PAGE)

Killilea, S.D.; Ky, N.M. Purification and partial characterization of bovine heart phosphorylase kinase (1983), Arch. Biochem. Biophys., 221, 333-342.
Organisms: Bos taurus
Substrates and products: ATP + phosphorylase b -> ADP + phosphorylase a (cosubstrate: Mg-ATP complex)
Cofactors: Calmodulin (no additional activation)
Metals and ions: Mg2+ (requirement); Mg2+ (major role of Mg2+: cosubstrate in Mg2+-ATP complex); phosphate (requirement, phosphate containing enzyme)
Activators (+): Catalytic subunit of cAMP-dependent protein kinase (activation of nonactivated enzyme); glycogen (activation); glycogen (effect on nonactivated and activated enzyme); the nonactivated enzyme is activated either by limited proteolysis; Trypsin (proteolytic activation of nonactivated enzyme); Trypsin (increase of pH 6.8 activity, not pH 8.2 activity)
KM: influence on kinetic parameters, glycogen decreases Km-values for phosphorylase b
Specific activity: 8.3 µmol/min/mg
Source tissue: cardiac muscle
Subunits: hexadecamer (4 * 140000 + 4 * 130000 + 4 * 46000 + 4 * 18000, (alphabetagammadelta)4, SDS-PAGE)
Molecular weight: MW of trypsinized enzyme; 18000 Da (4 * 140000 + 4 * 130000 + 4 * 46000 + 4 * 18000, (alphabetagammadelta)4, SDS-PAGE); 46000 Da (4 * 140000 + 4 * 130000 + 4 * 46000 + 4 * 18000, (alphabetagammadelta)4, SDS-PAGE); 130000 Da (4 * 140000 + 4 * 130000 + 4 * 46000 + 4 * 18000, (alphabetagammadelta)4, SDS-PAGE); 140000 Da (4 * 140000 + 4 * 130000 + 4 * 46000 + 4 * 18000, (alphabetagammadelta)4, SDS-PAGE)
pH optimum: nonactivated enzyme has only low activity at pH 6.8
Temperature optimum: 30 °C (assay at)
Storage: Frozen in liquid N2, in 50 mM beta-glycerophosphate, pH 7, 2 mM EDTA, 1 mM DTT, 10% sucrose, stable
Purification: nonactivated enzyme; to near homogeneity

Cohen, P. Phosphorylase kinase from rabbit skeletal muscle (1983), Methods Enzymol., 99, 243-250.
Organisms: Oryctolagus cuniculus
Protein: New Zealand white (female)
Natural substrates and products: ATP + glycogen synthase -> ? (conversion to a glucose 6-phosphate dependent form)
Substrates and products: ATP + glycogen synthase -> ADP + phosphoglycogen synthase (glycogen synthase a); ATP + glycogen synthase -> ADP + phosphoglycogen synthase (phosphorylatable residue: Ser-7); ATP + glycogen synthase -> ADP + phosphoglycogen synthase (at the same rate as phosphorylase b); ATP + phosphorylase b -> ADP + phosphorylase a (cosubstrate: Mg-ATP complex); ATP + phosphorylase b -> ADP + phosphorylase a (phosphorylation site: Ser-14)
Cofactors: Calmodulin (additional activation); Calmodulin (no activation of phosphorylated or proteolytically modified enzyme by delta'-subunit)
Metals and ions: Ca2+; Mg2+ (requirement); Mg2+ (major role of Mg2+: cosubstrate in Mg2+-ATP complex); phosphate (requirement, phosphate containing enzyme); phosphate (alpha and beta subunits are phosphorylated by protein kinases or autophosphorylation)
Activators (+): Catalytic subunit of cAMP-dependent protein kinase (activation of nonactivated enzyme); Catalytic subunit of cAMP-dependent protein kinase (and beta); Catalytic subunit of cAMP-dependent protein kinase (alpha); chymotrypsin (proteolytic activation of nonactivated enzyme); chymotrypsin (by limited proteolysis of alpha subunit, not gamma or delta subunits); the nonactivated enzyme is activated either by limited proteolysis; Trypsin (proteolytic activation of nonactivated enzyme); Trypsin (strong, by limited proteolysis of alpha and beta subunits (not gamma)); Trypsin (strong, by limited proteolysis of alpha and beta subunits); Trypsin (strong, by limited proteolysis of alpha and beta subunits or delta subunits)
KM: 0.4 mM for ATP
Specific activity: 10.2 µmol/min/mg
Localisation: glycogen particle
Source tissue: skeletal muscle
Subunits: hexadecamer (4 * 145000 + 4 * 130000 + 4 * 45000 + 4 * 17000, (alphabetagammadelta)4, rabbit, SDS-PAGE)
Molecular weight: 17000 Da (4 * 145000 + 4 * 130000 + 4 * 45000 + 4 * 17000, (alphabetagammadelta)4, rabbit, SDS-PAGE); 45000 Da (4 * 145000 + 4 * 130000 + 4 * 45000 + 4 * 17000, (alphabetagammadelta)4, rabbit, SDS-PAGE); 130000 Da (4 * 145000 + 4 * 130000 + 4 * 45000 + 4 * 17000, (alphabetagammadelta)4, rabbit, SDS-PAGE); 145000 Da (4 * 145000 + 4 * 130000 + 4 * 45000 + 4 * 17000, (alphabetagammadelta)4, rabbit, SDS-PAGE)
pH optimum: activity ratios pH 6.8/8.2 of nonactivated enzyme: 0.07 (in the presence of 0.05-0.07 M Ca2+) and 0.23 (after calmodulin addition)
Temperature optimum: 30 °C (assay at)
Stability: With strong tendency to aggregate, unstable in high concentrations of ammonium sulfate for prolonged periods
Storage: -20°C, in 50 mM sodium glycerophosphate, 0.1% v/v 2-mercaptoethanol, pH 7, 2 mM EDTA, 50% v/v glycerol, at least 1 year
Purification: from protein-glycogen complex; to near homogeneity

Sul, H.S.; Dirden, B.; Angelos, K.L.; Hallenbeck, P.; Walsh, D. Cardiac phosphorylase kinase: preparation and properties (1983), Methods Enzymol., 99, 250-259.
Organisms: Bos taurus, Oryctolagus cuniculus
Substrates and products: ATP + phosphorylase b -> ADP + phosphorylase a (cosubstrate: Mg-ATP complex) [Bos taurus, Oryctolagus cuniculus]; ITP, and CTP are no substrates [Bos taurus, Oryctolagus cuniculus]
Metals and ions: Ca2+ [Oryctolagus cuniculus]; Ca2+ (requirement) [Bos taurus]; Mg2+ (requirement) [Bos taurus, Oryctolagus cuniculus]; Mg2+ (major role of Mg2+: cosubstrate in Mg2+-ATP complex) [Bos taurus, Oryctolagus cuniculus]; phosphate (requirement, phosphate containing enzyme) [Bos taurus, Oryctolagus cuniculus]; phosphate (alpha and beta subunits are phosphorylated by protein kinases or autophosphorylation) [Bos taurus, Oryctolagus cuniculus]
Activators (+): Catalytic subunit of cAMP-dependent protein kinase (activation of nonactivated enzyme) [Bos taurus, Oryctolagus cuniculus]; Catalytic subunit of cAMP-dependent protein kinase (and beta) [Oryctolagus cuniculus]; Catalytic subunit of cAMP-dependent protein kinase (by phosphorylation of alpha') [Bos taurus, Oryctolagus cuniculus]
KM: 0.015-0.017 mM for phosphorylase b [Oryctolagus cuniculus]; 0.015-0.017 mM for phosphorylase b (bovine heart) [Bos taurus]; 0.22 mM for ATP [Oryctolagus cuniculus]; 0.22 mM for ATP (bovine heart) [Bos taurus]
Specific activity: 3.68 µmol/min/mg [Bos taurus, Oryctolagus cuniculus]
Source tissue: cardiac muscle [Bos taurus, Oryctolagus cuniculus]; isozyme distribution in different tissues [Bos taurus, Oryctolagus cuniculus]; skeletal muscle [Bos taurus, Oryctolagus cuniculus]
Subunits: hexadecamer (2 major isozymes in muscle: (alphabetagammadelta)4 and (alpha'betagammadelta)4) [Bos taurus, Oryctolagus cuniculus]
Temperature optimum: 30 °C (assay at) [Bos taurus, Oryctolagus cuniculus]
Purification: heart [Bos taurus]

Chan, K.F.J.; Graves, D.J. Separation of the subunits of muscle phosphorylase kinase (1983), Methods Enzymol., 99, 259-267.
Organisms: Oryctolagus cuniculus
Substrates and products: ATP + phosphorylase b -> ADP + phosphorylase a (cosubstrate: Mg-ATP complex)
Metals and ions: Ca2+; Mg2+ (requirement); Mg2+ (major role of Mg2+: cosubstrate in Mg2+-ATP complex); phosphate (requirement, phosphate containing enzyme)
Source tissue: skeletal muscle
Temperature optimum: 30 °C (assay at)

Graves, D.J. Use of peptide substrates to study the specificity of phosphorylase kinase phosphorylation (1983), Methods Enzymol., 99, 268-278.
Organisms: Oryctolagus cuniculus
Substrates and products: ATP + casein -> ? (kappa-casein); ATP + glycogen synthase -> ADP + phosphoglycogen synthase; ATP + histone H1 -> ?; ATP + nonactivated phosphorylase kinase -> ADP + activated phosphorylase kinase; ATP + phosphorylase b -> ADP + phosphorylase a; ATP + phosphorylase b -> ADP + phosphorylase a (best substrate); ATP + phosphorylase b -> ADP + phosphorylase a (cosubstrate: Mg-ATP complex); ATP + phosphorylase b -> ADP + phosphorylase a (rabbit skeletal muscle); ATP + phosphorylase b -> ADP + phosphorylase a (human, rat); ATP + sarcolemmal protein -> ?; ATP + sarcoplasmic protein -> ?; ATP + synthetic peptides derived from glycogen synthase -> ? (overview, phosphorylation at the same site as glycogen synthase); ATP + synthetic peptides derived from phosphorylase b -> ? (overview); ATP + synthetic tetradecapeptide -> ? (i.e. Ser-Asp-Gln-Glu-Lys-Arg-Lys-Gln-Ile-Ser-Val-Arg-Gly-Leu); ATP + troponin I -> ADP + phosphotroponin I; ATP + troponin T -> ADP + phosphotroponin T; specificity; Lys-Gln-Ile-Ser-Val-Arg, Ser-Asp-Gln-Glu-Lys-Arg-Lys-Gln-Gly-Ser-Gly-Arg-Gly-Leu, Lys-Gln-Ile-Thr-Val-Arg, Arg-Lys-Gln-Ile-Thr-Val-Arg are no substrates
Metals and ions: Ca2+; Mg2+ (requirement); Mg2+ (major role of Mg2+: cosubstrate in Mg2+-ATP complex); Mg2+ (required for activity phosphorylation by (cAMP-dependent protein kinase)); Mn2+ (activation); Mn2+ (stimulates activation by catalytic subunit of cAMP-dependent protein kinase); phosphate (requirement, phosphate containing enzyme)
Activators (+): Catalytic subunit of cAMP-dependent protein kinase (activation of nonactivated enzyme); Catalytic subunit of cAMP-dependent protein kinase (Mn2+ stimulates); Catalytic subunit of cAMP-dependent protein kinase (subunits, in the presence of ATP and Mg2+)
Inhibitors (-): (D)-Arg-(D)-Leu-(D)-Ser-(D)-Leu (Ser-Asp-Gln-Glu-Lys-Arg-Lys-Gln-Ile-Ser-Val-Arg-Gly-Leu as substrate); (D)-Leu-(D)-Ser-(D)-Leu-(D)-Arg; (D)-Leu-(D)-Ser-(D)-Tyr-(D)-Arg-(D)-Arg-(D)-Tyr-(D)-Ser-(D)-Leu; Arg-Lys-Gln-Ile-Thr-Val-Arg (synthetic peptides as substrate); Ile-Ser-Val-Arg-Gly (Ser-Asp-Gln-Glu-Lys-Arg-Lys-Gln-Ile-Ser-Val-Arg-Gly-Leu as substrate)
KM: kinetic data for phosphorylase b; kinetic data for peptides derived from glycogen synthase; 0.2-2.3 mM for peptides (from phosphorylase b, synthetic); 0.27 mM for phosphorylase b (nonactivated enzyme); 0.7-3.5 mM for peptides (from glycogen synthase, synthetic)
Source tissue: skeletal muscle
Temperature optimum: 30 °C (assay at)

Ashida, M.; Wyatt, G.R. Properties and activation of phosphorylase kinase from silkmoth fat body (1979), Insect Biochem., 9, 403-409.
Organisms: Hyalophora cecropia
Protein: silk moth
Substrates and products: ATP + nonactivated phosphorylase kinase -> ADP + activated phosphorylase kinase (in the presence of Mg2+ and Ca2+); ATP + phosphorylase b -> ADP + phosphorylase a (cosubstrate: Mg-ATP complex); ATP + phosphorylase b -> ADP + phosphorylase a (rabbit skeletal muscle)
Metals and ions: Ca2+ (requirement); Mg2+ (requirement); Mg2+ (major role of Mg2+: cosubstrate in Mg2+-ATP complex); phosphate (requirement, phosphate containing enzyme)
Inhibitors (-): EGTA (partial)
Source tissue: fat body (pupae)
Temperature optimum: 30 °C (assay at)

Negami, A.; Sakai, K.; Kobayashi, T.; Tabuchi, H.; Nakamura, S.; Yamamura, H. Two diverse effects of poly(L-lysine) on rabbit skeletal muscle phosphorylase kinase: stimulation of autophosphorylation and inhibition of its activity (1984), FEBS Lett., 166, 335-338.
Organisms: Oryctolagus cuniculus
Substrates and products: ATP + nonactivated phosphorylase kinase -> ADP + activated phosphorylase kinase (i.e. autophosphorylation and autoactivation); ATP + nonactivated phosphorylase kinase -> ADP + activated phosphorylase kinase (phosphorylates alpha and beta, not gamma or delta subunits); ATP + phosphorylase b -> ADP + phosphorylase a (cosubstrate: Mg-ATP complex); ATP + phosphorylase b -> ADP + phosphorylase a (rabbit skeletal muscle); polylysine and polyarginine are no substrates
Metals and ions: Mg2+ (requirement); Mg2+ (major role of Mg2+: cosubstrate in Mg2+-ATP complex); phosphate (requirement, phosphate containing enzyme)
Activators (+): no stimulation of autophosphorylation by poly-L-alanine, poly-L-asparagine, putrescine, spermidine or spermine; poly-L-arginine (strong, phosphorylase kinase as substrate, i.e. autophosphorylation); poly-L-lysine (strong, only with phosphorylase kinase as substrate, i.e. autophosphorylation, inhibits activity of activated and nonactivated enzyme with other substrates)
Inhibitors (-): EGTA (autophosphorylation); poly-L-lysine (strong, activated and nonactivated enzyme, stimulates autophosphorylation)
Source tissue: skeletal muscle
Temperature optimum: 30 °C (assay at)

Chrisman, T.D.; Sobo, G.E.; Exton, J.H. The Mg2+ requirements of nonactivated and activated rat liver phosphorylase kinase. Inhibition of the activated form by free Mg2+ (1984), FEBS Lett., 167, 295-300.
Organisms: Rattus norvegicus
Substrates and products: ATP + phosphorylase b -> ADP + phosphorylase a (cosubstrate: Mg-ATP complex)
Metals and ions: Ca2+; Mg2+ (free Mg2+ inhibits activated enzyme); Mg2+ (free Mg2+ stimulates (nonactivated enzyme)); Mg2+ (10 mM); Mg2+ (requirement); Mg2+ (major role of Mg2+: cosubstrate in Mg2+-ATP complex); Mg2+ (required for activity phosphorylation by (cAMP-dependent protein kinase)); phosphate (requirement, phosphate containing enzyme)
Inhibitors (-): ATP (free ATP, reversible); Mg2+ (free Mg2+, only activated enzyme, reversible); Mn2+ (free Mn2+)
Source tissue: liver
Temperature optimum: 30 °C (assay at)

Crabb, J.W.; Heilmeyer, L.M.G. High performance liquid chromatography purification and structural characterization of the subunits of rabbit muscle phosphorylase kinase (1984), J. Biol. Chem., 259, 6346-6350.
Organisms: Oryctolagus cuniculus
Substrates and products: ATP + phosphorylase b -> ADP + phosphorylase a (cosubstrate: Mg-ATP complex)
Metals and ions: Mg2+ (requirement); Mg2+ (major role of Mg2+: cosubstrate in Mg2+-ATP complex); phosphate (20 mol/mol holoenzyme, phosphate content of subunits); phosphate (requirement, phosphate containing enzyme)
Source tissue: skeletal muscle
Subunits: amino acid composition of alpha; gamma; beta
Molecular weight: 1220000 Da (HPLC gel filtration)

Srivastava, A.K. Inhibition of phosphorylase kinase, and tyrosine protein kinase activities by quercetin (1985), Biochem. Biophys. Res. Commun., 131, 1-5.
Organisms: Oryctolagus cuniculus
Substrates and products: ATP + phosphorylase b -> ADP + phosphorylase a (cosubstrate: Mg-ATP complex)
Metals and ions: Mg2+ (requirement); Mg2+ (major role of Mg2+: cosubstrate in Mg2+-ATP complex); phosphate (requirement, phosphate containing enzyme)
Temperature optimum: 30 °C (assay at)

Nikolaropoulos, S.; Sotiroudis, T.G. Phosphorylase kinase from chicken gizzard. Partial purification and characterization (1985), Eur. J. Biochem., 151, 467-473.
Organisms: Gallus gallus
Substrates and products: ATP + phosphorylase b -> ADP + phosphorylase a (cosubstrate: Mg-ATP complex); ATP + phosphorylase b -> ADP + phosphorylase a (rabbit skeletal muscle); troponin (whole complex) and histone IIAS are no substrates; phosvitin is no substrate
Cofactors: Calmodulin (additional activation)
Metals and ions: Ca2+ (requirement); Mg2+ (requirement); Mg2+ (major role of Mg2+: cosubstrate in Mg2+-ATP complex); phosphate (requirement, phosphate containing enzyme)
Activators (+): no autoactivation; the nonactivated enzyme is activated either by limited proteolysis; Trypsin (proteolytic activation of nonactivated enzyme)
Inhibitors (-): EGTA; phosphorylase b (high concentration); quercetin (ATP does not reverse)
KM: 0.45 mM for ATP
Specific activity: 0.53 µmol/min/mg
Source tissue: gizzard smooth muscle
pH optimum: pH 6.8/8.2 activity ratios: 0.58; 9.3
pH range: 6.2-9.3 (progressive increase of activity from 10% to 100% of maximal activity, with half-maximal activity at pH 7)
Temperature optimum: 30 °C (assay at)
Purification: to near homogeneity

Jennissen, H.P.; Petersen-von Gehr, J.K.H.; Botzet, G. Activation and inhibition of phosphorylase kinase by monospecific antibodies against preparatively isolated alpha, beta and gamma subunits (1985), Eur. J. Biochem., 147, 619-630.
Organisms: Oryctolagus cuniculus
Substrates and products: ATP + phosphorylase b -> ADP + phosphorylase a (cosubstrate: Mg-ATP complex)
Metals and ions: Mg2+ (requirement); Mg2+ (major role of Mg2+: cosubstrate in Mg2+-ATP complex); phosphate (requirement, phosphate containing enzyme)
Inhibitors (-): Monospecific antibodies against alpha, beta and gamma subunits (mechanism, kinetic, anti-beta subunit reverses inhibition by anti-alpha at pH 6.8)
KM: influence of anti-subunit antibodies
Source tissue: skeletal muscle
Subunits: amino acid composition of alpha; gamma; beta
Purification: homogenous alpha, beta and gamma subunits